Prenylcysteine oxidase-like (gene PCYOX1L, UniProt Q0P5H1, BMDBP00905)

Organism: Bos taurus
Type: enzyme
EC: 1.8.3.5
General function: Involved in oxidoreductase activity, acting on sulfur g
Specific function: Probable oxidoreductase.

Associated metabolites:
FAD